sauchinone
organism not stated, Comparative Toxicogenomics Database, MeSH C410958

Sauchinone results in decreased susceptibility to protein:
- IFNG, IL1B (PMID 21167929)

Interactions in context:
- sauchinone inhibits the reaction [IFNG protein results in increased abundance of Nitric Oxide] (PMID 21167929)
- sauchinone inhibits the reaction [IFNG protein results in increased degradation of and results in increased phosphorylation of NFKBIA protein] (PMID 21167929)
- sauchinone inhibits the reaction [IFNG protein results in increased expression of NOS2 protein] (PMID 21167929)
- sauchinone inhibits the reaction [IFNG protein results in increased phosphorylation of STAT1 protein] (PMID 21167929)
- sauchinone inhibits the reaction [IFNG protein results in increased phosphorylation of STAT3 protein] (PMID 21167929)
- sauchinone inhibits the reaction [IL1B protein results in increased abundance of Nitric Oxide] (PMID 21167929)
- sauchinone inhibits the reaction [IL1B protein results in increased degradation of and results in increased phosphorylation of NFKBIA protein] (PMID 21167929)
- sauchinone inhibits the reaction [IL1B protein results in increased expression of NOS2 protein] (PMID 21167929)
- sauchinone inhibits the reaction [IL1B protein results in increased phosphorylation of STAT1 protein] (PMID 21167929)
- sauchinone inhibits the reaction [IL1B protein results in increased phosphorylation of STAT3 protein] (PMID 21167929)
